Relations of Homo sapiens ITPR3 in Comparative Toxicogenomics Database, through Pathway Commons
Pathway Commons computed the links between genes from records about chemicals. Many just mean that two genes share a chemical or a treatment in the cited papers.

ITPR3 has its expression controlled by INS [PMID 28628672]; NOG [PMID 27188386].
ITPR3 has its state changed by AQP7 [PMID 11972053, 32406909]; AQP9 [PMID 11972053, 19341753, 32406909]; AS3MT [PMID 28537708, 32406909]; CTSL [PMID 23968587, 32406909]; GSTO1 [PMID 16930657, 32406909]; PNP [PMID 12928150, 19248796, 32406909]; SLCO1B1 [PMID 16479312, 32406909].
ITPR3 is affected by 2-palmitoylglycerol [PMID 37199045]; 3-isobutyl-1-methyl-7H-xanthine [PMID 28628672]; 4,4'-sulfonyldiphenol [PMID 28628672]; 5-aza-2'-deoxycytidine [PMID 23300844]; Aflatoxin B2 alpha [PMID 30157460]; Copper [PMID 30911355]; FR900359 [PMID 37730182]; Glyphosate [PMID 31295307]; O-methyleugenol [PMID 32234424]; Resveratrol [PMID 25311616]; aflatoxin B1 [PMID 30157460]; all-trans-retinoic acid [PMID 15498508, 21934132, 33167477]; arsenite(3-) [PMID 32406909]; atrazine [PMID 22378314]; benzo[a]pyrene [PMID 22316170, 27901495, 30157460, 32234424]; bis(2-ethylhexyl) phthalate [PMID 31163220]; bisphenol A [PMID 31601247]; bisphenol F [PMID 28628672]; caffeine [PMID 35688186]; chelator [PMID 30911355]; cisplatin [PMID 23300844]; cobalt dichloride [PMID 19376846]; copper(II) sulfate [PMID 19549813]; coumarin [PMID 35688186]; cyclosporin A [PMID 20106945, 21632981, 25562108].
ITPR3 is affected by dexamethasone [PMID 28628672]; dorsomorphin [PMID 27188386]; doxorubicin [PMID 29803840]; entinostat [PMID 26272509, 27188386]; fulvestrant [PMID 31601247]; hydrogen peroxide [PMID 20044591, 23410634]; indometacin [PMID 28628672]; ivermectin [PMID 32959892]; leflunomide [PMID 28988120]; menadione [PMID 20044591, 23410634]; methotrexate [PMID 21678067]; nickel sulfate [PMID 22714537]; paracetamol [PMID 26690555]; perfluorooctanoic acid [PMID 35123991]; quercetin [PMID 21632981]; raloxifene hydrochloride [PMID 14699072]; ribonucleotide; tamibarotene [PMID 15498508]; tamoxifen [PMID 14699072]; temozolomide [PMID 31758290]; tert-butyl hydroperoxide [PMID 23410634]; thapsigargin [PMID 22378314]; thimerosal [PMID 27188386]; trichostatin A [PMID 24935251]; tris(2-butoxyethyl) phosphate [PMID 29024780].
ITPR3 is affected by valproic acid [PMID 19101580, 23179753, 25979313, 26272509, 27188386, 28001369 and 1 more]; vanadyl sulfate [PMID 16330358].
ITPR3 is in a complex with G3BP1.